Ortholog: 2,3-dihydroxy-2,3-dihydro-p-cumate dehydrogenase
KEGG ortholog K10620
Symbol: cmtB
EC: 1.3.1.58

Reactions catalysed:
cis-2,3-Dihydroxy-2,3-dihydro-p-cumate + NAD+ <=> 2,3-Dihydroxy-p-cumate + NADH + H+ (R05240)

Pathways:
Xylene degradation (map00622)
Metabolic pathways (map01100)
Microbial metabolism in diverse environments (map01120)
Degradation of aromatic compounds (map01220)

Modules:
Cumate degradation, p-cumate => 2-oxopent-4-enoate + 2-methylpropanoate (M00539)

Functional classification:
Enzymes > 1. Oxidoreductases > 1.3  Acting on the CH-CH group of donors > 1.3.1  With NAD+ or NADP+ as acceptor > 1.3.1.58  2,3-dihydroxy-2,3-dihydro-p-cumate dehydrogenase
Dioxygenases [br01602.html] > Dioxygenases in aromatic ring cleavage

Cross-references:
GO: 0018511

References:
Eaton RW. p-Cumate catabolic pathway in Pseudomonas putida Fl: cloning and characterization of DNA carrying the cmt operon. J Bacteriol 178:1351-62 (1996) PMID:8631713
